The Mitochondrial Carrier (MC) Family (TC 2.A.29) (part 1 of 3)
============================================================

Transporter Classification Database family. Class 2: Electrochemical Potential-driven Transporters; subclass 2.A: Porters (uniporters, symporters, antiporters). Superfamily: Mitochondrial Carrier (MC) Superfamily. 177 transport systems.

2.A.29.1.1  Mitochondrial ATP/ADP antiporter 2 (SLC25A5; ANT2) of 298 aas and 6 TMSs; it facilitates exchange of ADP and ATP between the cytosol and mitochondrial matrix (inhibited by carboxyatractyloside and bongkrekate) (Clémençon et al. 2013). Modification of lysyl residues with fluorescamine induces Ca2+ permeability (Buelna-Chontal et al. 2014). Ca2+ induces oxidative stress, which increases lipid peroxidation and ROS generation, collapses the transmembrane potential and releases cytochrome c (Correa et al. 2018). Thus, pore opening in the inner mitochondrial membrane results from the binding of Ca2+ to the adenine nucleotide translocase. It is methylated by FAM173A, a mitochondrial lysine-specific methyltransferase that targets ANTs 2 and 3, and affects mitochondrial respiration (Małecki et al. 2019).
Example: SLC25A5 of Homo sapiens [Animals]
Substrates: ADP, ATP, phospholipid
Protein: SLC25A5 (P05141) - ADP/ATP translocase 2 - Homo sapiens (Human) - 4 TMS - Mitochondrion inner membrane / Multi-pass membrane protein
OMIM: 300150
PMIDs: 2168878, 3031073, 8918809, 15772651, 15489334, 2829183, 16120388, 18083107, 19608861, 20797633, 21269460, 21908771
Pfam: PF00153

2.A.29.1.2  Mitochondrial ADP/ATP carrier 1 (AAC1); ADP/ATP translocase 1; adenine nucleotide translocator 1 (ANT1); adPEO, Sengers syndrome (SLC25A4). Valine 181 is critical for the nucleotide exchange activity (De Marcos Lousa et al. 2005). Mice have three ANTs, and if all three are knocked out, the mitochondrial permeability transition pore (MPTP) can not form, although with only two eliminated, it still can, suggesting the an ANT is an essential constituent of the MPTP (Karch et al. 2019). The MPT provides a mechanism of skeletal muscle atrophy that operates through mROS emission and caspase-3 activation (Burke et al. 2021). Inhibition of carnitine palmitoyltransferase 1A aggravates fatty liver graft injury by promoting the mitochondrial permeability transition (Xue et al. 2021). Upon protein kinase C (PKC) inactivation, the cytoprotective compound, bisindolylpyrrole, can induce prolonged transient MPTP, causing apoptosis in a cyclophilin D (CypD)-dependent manner through the VDAC1/2-regulated ANT-associated pore (Koushi et al. 2020). ANT1 mediates H+ transport, but only in the presence of long-chain fatty acids (FA), as already known for UCPs. It depends on FA chain length and saturation, implying that FA transport is confined to the lipid-protein interface. Purine nucleotides with the preference for ATP and ADP inhibited H+ transport, as do inhibitors of ATP/ADP transport, carboxyatractyloside and bongkrekic acid (Kreiter et al. 2021). Constraints imposed by ANT and cyclophilin D, putative components or regulators of the MPT pore, are associated with the enhanced resistance to Ca2+-induced MPT (Sartori et al. 2022).
Example: SLC25A4 of Homo sapiens [Animals]
Substrates: ADP, ATP
Protein: SLC25A4 (P12235) - ADP/ATP translocase 1 - Homo sapiens (Human) - 6 TMS - Mitochondrion inner membrane / Multi-pass membrane protein
Structures: 1okc
OMIM: 103220, 609283
PMIDs: 2823266, 2541251, 2547778, 15489334, 2829183, 16120388, 18083107, 19608861, 10926541, 11756613, 12112115, 12707443, 16155110, 15792871, 20843780, 21269460, 18575922
Pfam: PF00153

2.A.29.1.3  Adenine nucleotide transporter, ANT, or ATP:ADP carrier AAC1 (one of three paralogues). Transports heme and heme precursor protoporphyrin IX (PP IX) as well as ATP and ADP (Azuma et al. 2008).
Example: AAC1 of Saccharomyces cerevisiae (P04710) [Fungi]
Substrates: ADP, ATP, adenine, ferroheme b
Protein: AAC1 (P04710) - ADP/ATP translocase 1 - Saccharomyces cerevisiae (strain ATCC 204508 / S288c) (Baker's yeast) - 4 TMS - Mitochondrion inner membrane / Multi-pass membrane protein
PMIDs: 3023860, 9169872, 1651171
Pfam: PF00153

2.A.29.1.4  The Hydrogenosome ADP/ATP carrier (Van der Giezen et al., 2002)
Example: Hydrogenosome ADP/ATP carrier of Neocallimastix frontalis (AAK 71468) [Fungi]
Substrates: ADP, ATP
Protein: Q8TFA7 - ADP/ATP carrier - Neocallimastix frontalis (Rumen fungus) - 4 TMS - Mitochondrion inner membrane / Multi-pass membrane protein
PMIDs: 11847105
Pfam: PF00153

2.A.29.1.5  ADP (Km = 40 µM)/ATP (Km = 100 µM) antiporter, ACC1 (three isoforms, AAC1, 2 and 3 were characterized where AAC3 has higher affinities (10-22 µM) (Haferkamp et al., 2002).
Example: ACC1 of Arabidopsis thaliana (P31167) [Plants]
Substrates: ADP, ATP
Protein: AAC1 (P31167) - ADP/ATP translocase 1, mitochondrial - Arabidopsis thaliana (Mouse-ear cress) - 4 TMS - Mitochondrion inner membrane / Multi-pass membrane protein
PMIDs: 11130713, 14593172, 16653021, 8580968, 14671022
Pfam: PF00153

2.A.29.1.6  The Endoplasmic Reticular Adenine Nucleotide Transporter, ER-ANT1 (probable ATP:ADP exchanger; Leroch et al., 2008)
Example: ER-ANT1 of Arabidopsis thaliana (Q0WQJ0) [Plants]
Substrates: ADP, ATP, adenine
Protein: ER-ANT1 (Q8LB08) - ADP/ATP translocase ER-ANT1 - Arabidopsis thaliana (Mouse-ear cress) - 4 TMS - Endoplasmic reticulum membrane / Multi-pass membrane protein
PMIDs: 11130714, 15003237, 18296626
Pfam: PF00153

2.A.29.1.7  ADP:ATP carrier 2, Aac2 (Lethal with loss of Sal1, (2.A.29.23.2) but independent of its AAC activity (Kucejova et al., 2008)). The x-ray structure suggests a novel domain-based alternating-access transport mechanism (Ruprecht et al. 2014).
Example: Aac2 of Saccharomyces cerevisiae (P18239) [Yeast]
Substrates: ADP, ATP
Protein: PET9 (P18239) - ADP/ATP translocase 2 - Saccharomyces cerevisiae (strain ATCC 204508 / S288c) (Baker's yeast) - 4 TMS - Mitochondrion inner membrane / Multi-pass membrane protein
Structures: 4C9G, 4C9H
PMIDs: 2844786, 2165073, 7725803, 7813418, 8487299, 7683726, 17761666
Pfam: PF00153

2.A.29.1.8  Mitochondrial ADP/ATP carrier-4, ANT4, of 315 aas and 6 TMSs. It may serve to mediate energy generating and energy consuming processes in the distal flagellum, possibly as a nucleotide shuttle between flagellar glycolysis, protein phosphorylation and mechanisms of motility (Kim et al. 2007).
Example: SLC25A31 of Homo sapiens [Animals]
Substrates: ADP, ATP
Protein: SLC25A31 (Q9H0C2) - ADP/ATP translocase 4 - Homo sapiens (Human) - 5 TMS - Mitochondrion inner membrane / Multi-pass membrane protein
OMIM: 610796
PMIDs: 15670820, 17137571, 11230166, 15815621, 15489334, 19608861
Pfam: PF00153

2.A.29.1.9  ADP/ATP carrier #3, AAC3 (90% identical to 2.A.29.1.7) (#2)). Prolines in TMSs 1,3, and 5 are important for function (Babot et al., 2012). The x-ray structure suggests a novel domain-based alternating-access transport mechanism (Ruprecht et al. 2014). Although the transporter catalyzes the translocation of substrate, the substrate also facilitates interconversion between alternating states (Brüschweiler et al. 2015).
Example: ADP/ATP exchanger-3 (ACC3) of Saccharomyces cerevisiae (P18238) [Yeast]
Substrates: ADP, ATP
Protein: AAC3 (P18238) - ADP/ATP translocase 3 - Saccharomyces cerevisiae (strain ATCC 204508 / S288c) (Baker's yeast) - 6 TMS - Mitochondrion inner membrane / Multi-pass membrane protein
Structures: 4C9J, 4C9Q
PMIDs: 2165073, 7813418, 14562106
Pfam: PF00153

2.A.29.1.10  Solute carrier family 25 (mitochondrial carrier; adenine nucleotide translocator), member 6. It is an ADP/ATP exchanger called ANT3 and is of 298 aas with 6 TMSs (Clémençon et al. 2013). Its activation promotes progression and chemoresistance in multiple myeloma, dependent on PINK1 transport (Hu et al. 2025).
Example: SLC25A6 of Homo sapiens [Animals]
Substrates: adenine
Protein: SLC25A6 (P12236) - ADP/ATP translocase 3 - Homo sapiens (Human) - 6 TMS - Mitochondrion inner membrane / Multi-pass membrane protein
PMIDs: 2541251, 15489334, 2829183, 15033708, 16120388, 16201016, 18083107, 18691976, 19608861, 21269460
Pfam: PF00153

2.A.29.1.11  
Substrates: ADP(3-), ATP

2.A.29.2.1  Oxoglutarate/malate antiporter, OMA, or malate/aspartate shuttle, MAS. Also transports porphyrin derivatives: Fe-protoporphyrin IX, coproporphyrin III, hemin, etc. (Kabe et al., 2006). Plays roles in the malate-aspartate shuttle, (MAS), the oxoglutarate-isocitrate shuttle, OIS, and gluconeogenesis. Functional residues have been identified (Cappello et al. 2007). The MAS plays a pivotal role in transporting cytosolic reducing equivalents - electrons - into the mitochondria for energy conversion at the electron transport chain (ETC) and in the process of oxidative phosphorylation (Koch et al. 2024). Inherited bi-allelic pathogenic variants in five of the seven components of the MAS have been described and cause a wide spectrum of symptoms including early-onset epileptic encephalopathy (Koch et al. 2024).
Example: Oxoglutarate/malate carrier of Bos taurus [Animals]
Substrates: malate(2-), aspartate(2-), isocitrate(3-), 2-oxoglutaric acid, coproporphyrin III, hemin
Protein: SLC25A11 (P22292) - Mitochondrial 2-oxoglutarate/malate carrier protein - Bos taurus (Bovine) - 6 TMS - Mitochondrion inner membrane / Multi-pass membrane protein
PMIDs: 1457818, 2271695, 16305752
Pfam: PF00153

2.A.29.2.2  Dicarboxylate (succinate/fumarate/ malate/α-ketoglutarate/ oxaloacetate) antiporter
Example: Dicarboxylate transporter of Rattus norvegicus [Animals]
Substrates: oxaloacetate(2-), 2-oxoglutarate(2-), malate(2-), succinate(2-), fumarate(2-)
Protein: Slc25a10 (O89035) - Mitochondrial dicarboxylate carrier - Rattus norvegicus (Rat) - 2 TMS - Mitochondrion inner membrane / Multi-pass membrane protein
PMIDs: 8985166, 9733776, 15632090, 15489334
Pfam: PF00153

2.A.29.2.3  Dicarboxylate:Pi antiporter (Pi, malate, succinate, oxaloacetate, sulfate, sulfite)
Example: Dicarboxylate:Pi antiporter of Saccharomyces cerevisiae [Yeast]
Substrates: oxaloacetate(2-), malate(2-), succinate(2-), phosphate(3-), sulfate, sulfurous acid
Protein: DIC1 (Q06143) - Mitochondrial dicarboxylate transporter - Saccharomyces cerevisiae (strain ATCC 204508 / S288c) (Baker's yeast) - 6 TMS - Mitochondrion inner membrane / Multi-pass membrane protein
PMIDs: 9020177, 9169871, 8831951, 9559855, 10027973, 11502005, 14562095, 14562106, 14576278, 15591051
Pfam: PF00153

2.A.29.2.4  Mammalian oxodicarboxylate carrier (ODC; SLC25A21; 607571) (transports C5-C7 oxodicarboxylates including 2-oxoadipate and 2-oxoglutarate in an antiport reaction; also transports less well: pimelate, 2-oxopimelate, 2-amino adipate, oxaloacetate, and citrate) (Defects cause 2-oxoadipate acidemia, an inborn error of metabolism)
Example: SLC25A21 of Homo sapiens [Animals]
Substrates: citrate salt, pimelate(1-), oxaloacetate(2-), 2-oxoglutarate(2-), 2-oxopimelate(2-), 2-aminoadipic acid, 2-oxoadipic acid
Protein: SLC25A21 (Q9BQT8) - Mitochondrial 2-oxodicarboxylate carrier - Homo sapiens (Human) - 4 TMS - Mitochondrion inner membrane / Multi-pass membrane protein
OMIM: 607571
PMIDs: 11083877, 15489334, 21269460
Pfam: PF00153

2.A.29.2.5  2-oxodicarboxylate carrier 2 (ODC2) (transports the same substrates as human ODC except that 2-amino adipate is not transported while malate is) (Palmieri et al. 2006).
Example: ODC2 of Saccharomyces cerevisiae (Q99297) [Yeast]
Substrates: citrate salt, pimelate(1-), oxaloacetate(2-), 2-oxoglutarate(2-), malate(2-), 2-oxoadipic acid
Protein: ODC2 (Q99297) - Mitochondrial 2-oxodicarboxylate carrier 2 - Saccharomyces cerevisiae (strain ATCC 204508 / S288c) (Baker's yeast) - 1 TMS - Mitochondrion inner membrane / Multi-pass membrane protein
PMIDs: 8840505, 9169874, 11013234
Pfam: PF00153

2.A.29.2.6  Plant dicarboxylate/tricarboxylate carrier, DTC, transports dicarboxylates (such as malate, oxaloacetate, oxoglutarate, and maleate) and tricarboxylates (such as citrate, isocitrate, cis-aconitate, and trans-aconitate)
Example: DTC of Nicotiana tabacum [Plants]
Substrates: citrate salt, oxaloacetate(2-), malate(2-), maleate(2-), cis-aconitate(3-), trans-aconitate(3-), isocitrate(3-), 2-oxoglutaric acid
Protein: LOC107815847 (Q8SF04) - DTC aka DTC1 - Nicotiana tabacum (Common tobacco) - 4 TMS - Cell membrane / Multi-pass membrane protein
PMIDs: 11978797
Pfam: PF00153

2.A.29.2.7  Mitochondrial dicarboxylate carrier (DIC; SLC25A10; 606794) transports malate, succinate, phosphate, sulfate, thiosulfate
Example: SLC25A10 of Homo sapiens [Animals]
Substrates: malate(2-), succinate(2-), phosphate(3-), sulfate, thiosulfate(2-)
Protein: SLC25A10 (Q9UBX3) - Mitochondrial dicarboxylate carrier - Homo sapiens (Human) - 3 TMS - Mitochondrion inner membrane / Multi-pass membrane protein
OMIM: 606794
PMIDs: 10585886, 16303743, 15489334, 21269460
Pfam: PF00153

2.A.29.2.8  2-oxodicarboxylate carrier 1 (ODC1) transports C5-C7 oxodicarboxylic acid (2-oxoadipate, 2-oxoglularate, adipate, glutarate, 2-oxopimelate, oxaloacetate, citrate and malate) (functions by a strict antiport mechanism (Palmieri et al., 2001).
Example: ODC1 of Saccharomyces cerevisiae (Q03028) [Yeast]
Substrates: citrate salt, oxaloacetate(2-), glutarate(2-), 2-oxoglutarate(2-), 2-oxopimelate(2-), malate(2-), 2-oxoadipic acid, adipic acid
Protein: ODC1 (Q03028) - Mitochondrial 2-oxodicarboxylate carrier 1 - Saccharomyces cerevisiae (strain ATCC 204508 / S288c) (Baker's yeast) - 4 TMS - Mitochondrion inner membrane / Multi-pass membrane protein
PMIDs: 9169875, 11013234, 14562106
Pfam: PF00153

2.A.29.2.9  The dicarboxylate carriers, DIC1 (transports malate, oxaloacetate and succinate as well as phosphate, sulfate and thiosulfate at high rates: 2-oxoglutarate is a poor substrate (Palmieri et al., 2007)).
Example: DIC1 of Arabidopsis thaliana (Q9SJY5) [Plants]
Substrates: oxaloacetate(2-), 2-oxoglutarate(2-), malate(2-), succinate(2-), phosphate(3-), sulfate, thiosulfate(2-)
Protein: PUMP5 (Q9SJY5) - Mitochondrial uncoupling protein 5 - Arabidopsis thaliana (Mouse-ear cress) - Cell outer membrane / Multi-pass membrane protein
PMIDs: 10617197, 18039180
Pfam: PF00153

2.A.29.2.10  The dicarboxylate-tricarboxylate carrier (PfDTC) catalyzes oxoglutarate-malate, oxoglutarate-oxaloacetate, or oxoglutarate-oxoglutarate exchange as well as with several di- and tri-carboxylates (Nozawa et al., 2011).
Example: DTC of Plasmodium falciparum (Q8IB73) [Alveolata]
Protein: DTC (Q8IB73) - Oxoglutarate/malate translocator protein, putative - Plasmodium falciparum (isolate 3D7) - 6 TMS
PMIDs: 12368864, 12368867
Pfam: PF00153

2.A.29.2.11  solute carrier family 25 (mitochondrial carrier; oxoglutarate/malate carrier), member 11
Example: SLC25A11 of Homo sapiens (Q9CR62) [Animals]
Substrates: malate(2-), 2-oxoglutaric acid
Protein: Slc25a11 (Q9CR62) - Mitochondrial 2-oxoglutarate/malate carrier protein - Mus musculus (Mouse) - 5 TMS - Mitochondrion inner membrane / Multi-pass membrane protein
PMIDs: 16141072, 15489334, 18034455
Pfam: PF00153

2.A.29.2.12  Solute carrier family 25 member 52 (Mitochondrial carrier triple repeat protein 2)
Example: SLC25A52 of Homo sapiens [Animals]
Protein: SLC25A52 (Q3SY17) - Mitochondrial nicotinamide adenine dinucleotide transporter SLC25A52 - Homo sapiens (Human) - 6 TMS - Mitochondrion inner membrane / Multi-pass membrane protein
PMIDs: 16177791, 15489334, 19608861
Pfam: PF00153

2.A.29.2.13  Mitochondrial 2-oxoglutarate/malate carrier protein (OGCP) (Solute carrier family 25 member 11)
Example: SLC25A11 of Homo sapiens [Animals]
Substrates: 2-oxoglutarate(2-), malate(2-)
Protein: SLC25A11 (Q02978) - Mitochondrial 2-oxoglutarate/malate carrier protein - Homo sapiens (Human) - 6 TMS - Mitochondrion inner membrane / Multi-pass membrane protein
PMIDs: 1457818, 15489334, 19413330, 19608861, 21269460
Pfam: PF00153

2.A.29.2.14  Solute carrier family 25 member 51 (Mitochondrial carrier triple repeat protein 1). This is a transporter for the uptake of NADP+ into mitochondria (Goyal and Cambronne 2023).
Example: SLC25A51 of Homo sapiens [Animals]
Protein: SLC25A51 (Q9H1U9) - Mitochondrial nicotinamide adenine dinucleotide transporter SLC25A51 - Homo sapiens (Human) - 6 TMS - Mitochondrion inner membrane / Multi-pass membrane protein
PMIDs: 15164053, 15489334, 16959974
Pfam: PF00153

2.A.29.2.15  Uncharacterized protein of 309 aas and 6 TMSs.
Example: UP of Reticulomyxa filosa
Protein: ETO01206.1 - hypothetical protein RFI_36233 - Reticulomyxa filosa

2.A.29.2.16  The mitochondrial dicarboxylate-tricarboxylate carrier protein (DTC) of 298 aas and 6 TMSs (Picault et al. 2002). The ortholog of Gastrodia elata has been cloned, sequenced and partially characterized (Zhao et al. 2023).
Example: DTC of Arabidopsis thaliana
Substrates: dicarboxylic acid dianion, tricarboxylic acid trianion
Protein: DTC (Q9C5M0) - Mitochondrial dicarboxylate/tricarboxylate transporter DTC - Arabidopsis thaliana (Mouse-ear cress) - 4 TMS - Mitochondrion inner membrane / Multi-pass membrane protein

2.A.29.2.17  
Substrates: citrate salt, oxaloacetate(2-), 2-oxoglutarate(2-), malate(2-), succinate(2-), phosphate(3-), sulfate, thiosulfate(2-)
Protein: PUMP4 (Q9SB52) - Mitochondrial uncoupling protein 4 - Arabidopsis thaliana (Mouse-ear cress)

2.A.29.3.1  Uncoupling protein (H+; halide anions; protonated or anionic fatty acids)
Example: Uncoupling carrier of Bos taurus [Animals]
Substrates: halide anion, hydron, fatty acid
Protein: UCP1 (P10861) - Mitochondrial brown fat uncoupling protein 1 - Bos taurus (Bovine) - Mitochondrion inner membrane / Multi-pass membrane protein
PMIDs: 2928121
Pfam: PF00153

2.A.29.3.2  Mitochondrial brown fat uncoupling protein 1 (UCP1 or UCP-1) is also called thermogenin and obesity protein (SLC25A7). It mediates adaptive thermogenesis (Azzu and Brand, 2009). It transports protons and chloride ions and is activated by fatty acids while being inhibited by purine nucleotides (Hoang et al. 2012). It functions as a long-chain fatty acid (LCFA) anion/H+ symporter, but the LCFA anion can not dissociate due to hydrophobic interactions, so it is, in effect, an H+ carrier (Fedorenko et al. 2012). Thermogenic Brown adipose tissue cells with increased UCP1 activity also have increased ATP sythase activity to allow maintenance of normal ATP levels (Guillen et al. 2013). Zhao et al. 2017 showed that fatty acids (FA) can directly bind UCP1 at a helix-helix interface site composed of residues from TMSs H1 and H6. The FA acyl chain appears to fit into the groove between H1 and H6 while the FA carboxylate group interacts with the basic residues near the matrix side of UCP1 (Zhao et al. 2017). UCP1 mediates liver injury in mice and humans by modulating mitochondrial ATP production and cell apoptosis via the ERK signaling pathway (Liu et al. 2017). Activation is achieved by retinoids of UCP1 (Tomás et al. 2004). Expression of its structural gene is influenced by emodin (Cheng et al. 2021). Repeated oral administration of flavan-3-ols induces browning in mice adipose tissues through sympathetic nerve activation, and this involves increased synthesis of UCP-1, CD137 (TC# 9.B.87.4.2) and TMEM26 (TC# 9.B.422.1.1) (Ishii et al. 2021). UCP1 has been described in detail as a sophisticated energy valve involving loose and tight conformations and H+ transport (Klingenberg 2017). H+ transport is electrophoretic and depends on fatty acids. By alternating opening of the gates, the fatty acid takes H+ from cytosol and release it to the matrix (Klingenberg 2017). ucp1, and ucp3, biomarkers for cardiac damage, were significantly upregulated by Tl+ in Danio rerio. (Chang et al. 2023). The cryo-EM structure of the GTP-inhibited state of UCP1, like its nonconducting state, has been solved (Jones et al. 2023). The purine nucleotide cross-links the transmembrane helices of UCP1 with an extensive interaction network, providing a structural basis for understanding the specificity and pH dependency of this regulatory mechanism. The analyses indicate that inhibitor binding prevents the conformational changes that UCP1 uses to facilitate proton leak (Jones et al. 2023). As noted above, UCP1 conducts protons through the inner mitochondrial membrane to uncouple mitochondrial respiration from ATP production, thereby converting the electrochemical gradient of protons into heat. UCP1 is activated by endogenous fatty acids and synthetic small molecules, such as 2,4-dinitrophenol (DNP), and is inhibited by purine nucleotides, such as ATP. Kang and Chen 2023 presented the structures of human UCP1 in the nucleotide-free state, the DNP-bound state and the ATP- bound state. The structures show that the central cavity of UCP1 is open to the cytosolic side. DNP binds inside the cavity, making contact with TMS2 and TM6. ATP binds in the same cavity and induces conformational changes in TMS2, together with the inward bending of TMSs 1, 4, 5 and 6 of UCP1, resulting in a more compact structure of UCP1. The binding site of ATP overlaps that of DNP, suggesting that ATP competitively blocks the functional engagement of DNP, resulting in the inhibition of the proton-conducting activity of UCP1 (Kang and Chen 2023). Mitochondrial H+ leak and thermogenesis involves the function and regulation of uncoupling protein 1 and the ADP/ATP carrier, the two proteins that mediate mitochondrial H+ leak. (Bertholet and Kirichok 2022). Polyphenol compound 18a modulates UCP1-dependent thermogenesis to counteract obesity (Wen et al. 2024). Ibuprofen induced UCP1 activity in liposomes, isolated brown fat mitochondria and UCP1-expressing HEK293 cells (Cavalieri et al. 2022). Natural mutations in the naked mole-rat UCP1 refutes the importance of the histidine pair motif for proton conductance and thermogenesis (Gaudry et al. 2025).
Example: UCP1 of Homo sapiens [Animals]
Substrates: chloride, hydron, fatty acid
Protein: UCP1 (P25874) - Mitochondrial brown fat uncoupling protein 1 - Homo sapiens (Human) - Mitochondrion inner membrane / Multi-pass membrane protein
OMIM: 113730
PMIDs: 2380264, 15815621, 15489334, 3165741, 11317671, 12756473
Pfam: PF00153

2.A.29.3.3  The uncoupling protein, UCP1 or PUMP1 (functions to relieve oxidative stress, and to allow efficient photosynthesis (Sweetlove et al., 2006). In some plants, it is activated in response to cold stress and may control reactive oxygen species (Valente et al. 2012). In addition to protons, it transports a variety of anions including aspartate, glutamate, cysteine sulfinate, cysteate, dicarboxylates (malate, oxaloacetate, oxaloglutarate), phosphate, sulfate and thiosulfate. It functions preferentially as an anion exchanger, but more slowly as an anion uniporter. A primary function may be aspartate/glutamate antiport, thereby contributing to the export of reducing equivalents from the mitochondria in photorespiration. (Monné et al. 2018).
Example: UCP1 of Arabidopsis thaliana (O65623) [Plants]
Substrates: dicarboxylic acid dianion, glutamate(2-), oxaloacetate(2-), malate(2-), aspartate(2-), L-cysteate(1-), 3-sulfino-L-alanine(1-), phosphate(3-), sulfate, thiosulfate(2-), 2-oxaloglutaric acid
Protein: PUMP1 (O65623) - Mitochondrial uncoupling protein 1 - Arabidopsis thaliana (Mouse-ear cress) - 3 TMS - Mitochondrion inner membrane / Multi-pass membrane protein
PMIDs: 9662458
Pfam: PF00153

2.A.29.3.4  Human UCP2; implicated in a variety of physiological and pathological processes including protection from oxidative stress, negative regulation of glucose sensing systems and the adaptation of fatty acid oxidation capacity to starvation. It is not involved in thermogenesis as is UCP1 (Azzu and Brand, 2009). Leucine zipper EF hand-containing transmembrane protein 1 (LetM1; 2.A.97) and uncoupling proteins 2 and 3 (UCP2/3) contribute to two distinct mitochondrial Ca2+ uptake pathways (Waldeck-Weiermair et al., 2011). UCP2 transports protons and chloride ions, is activated by fatty acids and inhibited by purine nucleotides (Hoang et al. 2012). It reduces mitochondrial Ca2+ uptake in response to intracellular Ca2+ release in pancreatic beta cells (Alam et al. 2012). Arginine residues in TMS2 are important for chloride transport without affecting fatty acid-dependent proton transport (Hoang et al. 2015). UCP2 is impermeable to water and has a fatty acid binding site related to H+ transport (Škulj et al. 2021). A biphasic proton transport mechanism for uncoupling proteins, with a focus on UCP2, has been proposed (Ardalan et al. 2021). Klotho (TC# 8.A.49) inhibits H2O2-induced oxidative stress and apoptosis in periodontal ligament stem cells by regulating UCP2 expression (Zhu et al. 2021). TMS2 functions in the formation of a stable ion channel due to the presence of arginine residues, in particular Arg88, which is a key residue for the movement of Cl- ions. An atomic-level description of the Cl- ion transport mechanism has been provided (Naz and Moin 2022). Oxaloacetic acid induces muscle energy substrate depletion and fatigue by JNK-mediated mitochondrial uncoupling using UCP2 (Yin et al. 2024).
Example: UCP2 of Homo sapiens [Animals]
Substrates: chloride, hydron
Protein: UCP2 (P55851) - Dicarboxylate carrier SLC25A8 - Homo sapiens (Human) - Mitochondrion inner membrane / Multi-pass membrane protein
Structures: 2lck
OMIM: 601693, 607447
PMIDs: 9180264, 9054939, 9133562, 9568704, 10082652, 15489334, 11381268
Pfam: PF00153

2.A.29.3.5  Human UCP3; implicated in a variety of physiological and pathological processes including protection from oxidative stress, negative regulation of glucose sensing systems and the adaptation of fatty acid oxidation capacity to starving. Not involved in thermogenesis as is UCP1 (Azzu and Brand, 2009). It also modulates the activity of the sarco/endoplasmic reticulum Ca2 -ATPase (SERCA) by decreasing mitochondrial ATP production (De Marchi et al., 2011). Leucine zipper EF hand-containing transmembrane protein 1 (LetM1; 2.A.97) and uncoupling proteins 2 and 3 (UCP2/3) contribute to two distinct mitochondrial Ca2 uptake pathways (Waldeck-Weiermair et al., 2011). Transports protons and chloride ions; activated by fatty acids and inhibited by purine nucleotides (Hoang et al. 2012).
Example: UCP3 of Homo sapiens [Animals]
Substrates: chloride, hydron
Protein: UCP3 (P55916) - Putative mitochondrial transporter UCP3 - Homo sapiens (Human) - Mitochondrion inner membrane / Multi-pass membrane protein
OMIM: 601665, 602044
PMIDs: 9180264, 9325252, 9196039, 9305858, 9498661, 10958796, 15489334, 9769326
Pfam: PF00153

2.A.29.3.6  Uncouopling protein B, UCPB, of 268 aas and 5 TMSs, with TMS 5 deleted. This protein can still function as an uncoupling protein (Ito et al. 2006).
Example: UCPB of Symplocarpus renifolius
Substrates: proton
Protein: Q9MBE6 - Uncoupling protein b - Symplocarpus renifolius - 1 TMS

2.A.29.3.7  Uncoupling protein A (UCPA) of 303 aas and 6 TMSs. Functions as an uncoupling protein, transporting protons across the mitochondrial inner membrane (Ito et al. 2006).
Example: UCPA of Symplocarpus renifolius (skunk cabbage)
Substrates: proton
Protein: Q9MBE7 - Uncoupling protein a - Symplocarpus renifolius - 4 TMS

2.A.29.3.8  Dicarboxylate transporter, UCP2 or PUMP2 of 305 aas and 6 TMSs. It transports aspartate, glutamate, non-amino acid dicarboxylates (malate, oxaloacetate, oxaloglutarate), cysteine suflinate, cysteate, and inorganic phosphate. It is a fast antiporter and a slow uniporter (Monné et al. 2018).
Example: UCP2 of Arabidopsis thaliana
Substrates: dicarboxylic acid dianion, glutamate(2-), oxaloacetate(2-), malate(2-), aspartate(2-), L-cysteate(1-), 3-sulfino-L-alanine(1-), phosphate(3-), sulfate, thiosulfate(2-), 2-oxaloglutaric acid
Protein: PUMP2 (Q9ZWG1) - Mitochondrial uncoupling protein 2 - Arabidopsis thaliana (Mouse-ear cress) - 5 TMS - Mitochondrion inner membrane / Multi-pass membrane protein

2.A.29.4.1  Phosphate carrier
Example: Phosphate carrier of Bos taurus [Animals, yeast]
Substrates: phosphate(3-)
Protein: SLC25A3 (P12234) - Solute carrier family 25 member 3 - Bos taurus (Bovine) - 6 TMS - Mitochondrion inner membrane / Multi-pass membrane protein
PMIDs: 8144629, 3038521, 4066697, 2036364
Pfam: PF00153

2.A.29.4.2  Phosphate carrier protein (PiC); mitochondrial precursor (PTP) (SLC25A3). Variants lead to a failure of inorganic phosphate (Pi) transport across the mitochondrial membrane, loss of oxidative phosphorylation, and phenotypically varied cases of skeletal myopathy and cardiomyopathy (Bhoj et al. 2015; Calvello et al. 2018).
Example: SLC25A3 of Homo sapiens [Animals]
Substrates: phosphate(3-)
Protein: SLC25A3 (Q00325) - Solute carrier family 25 member 3 - Homo sapiens (Human) - 6 TMS - Mitochondrion inner membrane / Multi-pass membrane protein
OMIM: 600370, 610773
PMIDs: 8144629, 1777677, 14702039, 15489334, 19369195, 19608861, 17273968, 21269460
Pfam: PF00153

2.A.29.4.3  Phosphate carrier, Pic1: (PTP1; Mir1) (Hamel et al., 2004). Also transports short chain (methane) phosphonates and medium chain (C12, C14 and C16) fatty acids which competitively inhibit phosphate transport (Engstová et al. 2001). The Hansenula polymorpha Mir1 is dually localized in peroxisomes and mitochondria (Pedersen et al. 2024).
Example: Pic1 of Saccharomyces cerevisiae (P23641) [Yeast]
Substrates: phosphonate(2-), phosphate(3-), fatty acid 5.B.1.3.3.4 CHEBI:10545;electron
Protein: MIR1 (P23641) - Mitochondrial phosphate carrier protein - Saccharomyces cerevisiae (strain ATCC 204508 / S288c) (Baker's yeast) - 6 TMS - Mitochondrion inner membrane / Multi-pass membrane protein
PMIDs: 2170848, 1840493, 8840504, 8641269, 17322287, 17761666
Pfam: PF00153

2.A.29.4.4  Phosphate carrier, Pic2: (PTP2; functionally equivalent paralogue of Pic1) (Hamel et al., 2004)
Example: Pic2 of Saccharomyces cerevisiae (P40035) [Yeast]
Substrates: phosphate(3-)
Protein: PIC2 (P40035) - Mitochondrial phosphate carrier protein 2 - Saccharomyces cerevisiae (strain ATCC 204508 / S288c) (Baker's yeast) - 6 TMS - Mitochondrion inner membrane / Multi-pass membrane protein
PMIDs: 9169868, 11328608, 14562106, 14756774
Pfam: PF00153

2.A.29.4.5  solute carrier family 25 (mitochondrial carrier; phosphate carrier), member 3
Example: Phosphate carrier of Mus musculus (Q8VEM8) [Animals]
Substrates: phosphate(3-)
Protein: Slc25a3 (Q8VEM8) - Solute carrier family 25 member 3 - Mus musculus (Mouse) - 6 TMS - Mitochondrion inner membrane / Multi-pass membrane protein
PMIDs: 16141072, 15489334, 16916647
Pfam: PF00153

2.A.29.4.6  Mitochondrial phosphate carrier-1, PiC1, AT5, PHT3;1 of 375 aas and 6 TMSs (Liu et al. 2017).
Example: PiC1 of Arabidopsis thaliana [Plants]
Substrates: phosphate(3-)
Protein: MPT3 (Q9FMU6) - Mitochondrial phosphate carrier protein 3, mitochondrial - Arabidopsis thaliana (Mouse-ear cress) - 7 TMS

2.A.29.4.7  Inorganic phosphate:H+ symporter, PIC, of 324 aas and 6 TMSs.
Example: PIC of Plasmodium falciparum
Substrates: hydron, phosphate(3-)
Protein: PIC (Q8I623) - Mitochondrial phosphate carrier protein - Plasmodium falciparum (isolate 3D7) - 6 TMS - Membrane / Multi-pass membrane protein

2.A.29.5.1  MRS3 iron (Fe2+) import carrier in the inner mitochondrial membrane; essential for erythroid iron utilization) (Mühlenhoff et al., 2003). Uptake is dependent on the pH gradient (Froschauer et al. 2009).
Example: MRS3 of Saccharomyces cerevisiae [Yeast]
Substrates: iron(2+)
Protein: MRS3 (P10566) - Mitochondrial RNA-splicing protein MRS3 - Saccharomyces cerevisiae (strain ATCC 204508 / S288c) (Baker's yeast) - 6 TMS - Mitochondrion inner membrane / Multi-pass membrane protein
PMIDs: 2448588, 1703236, 8813765, 8641269, 14562106
Pfam: PF00153

2.A.29.5.2  MRS4 iron (Fe2+) import carrier in the inner mitochondrial membrane; essential for erythroid iron utilization) (Mühlenhoff et al., 2003). Uptake is dependent on the pH gradient (Froschauer et al. 2009).
Example: MRS4 of Saccharomyces cerevisiae [Yeast]
Substrates: iron(2+)
Protein: MRS4 (P23500) - Mitochondrial RNA-splicing protein MRS4 - Saccharomyces cerevisiae (strain ATCC 204508 / S288c) (Baker's yeast) - 6 TMS - Mitochondrion inner membrane / Multi-pass membrane protein
PMIDs: 1703236, 8196765, 14562106
Pfam: PF00153

2.A.29.5.3  Mitochondrial iron transporter, mitoferrin (Shaw et al., 2006). Essential for erythroid iron utilization (Froschauer et al. 2009). Mitochondrial iron import regulation occurs through differential turnover of mitoferrin 1 and mitoferrin 2 (Paradkar et al., 2009)
Example: Mitoferrin of Brachydanio rerio (Q287T7) [Animals]
Substrates: iron atom
Protein: slc25a37 (Q287T7) - Mitoferrin-1 - Danio rerio (Zebrafish) (Brachydanio rerio) - 1 TMS - Mitochondrion inner membrane / Multi-pass membrane protein
PMIDs: 16511496
Pfam: PF00153

2.A.29.5.4  solute carrier family 25 (mitochondrial iron transporter), member 28, putative iron transporter; Mitoferrin-2
Example: Mitoferrin-2 of Mus musculus (Q8R0Z5) [Animals]
Substrates: iron atom
Protein: Slc25a28 (Q8R0Z5) - Mitoferrin-2 - Mus musculus (Mouse) - 1 TMS - Mitochondrion inner membrane / Multi-pass membrane protein
PMIDs: 11297739, 15489334, 16511496
Pfam: PF00153

2.A.29.5.5  solute carrier family 25 (mitochondrial iron transporter), member 37, putative iron transporter, Mitoferrin-1
Example: Mitoferrin-1 of Mus musculus (Q920G8) [Animals]
Substrates: iron atom
Protein: Slc25a37 (Q920G8) - Mitoferrin-1 - Mus musculus (Mouse) - 1 TMS - Mitochondrion inner membrane / Multi-pass membrane protein
PMIDs: 11845285, 16141072, 16511496
Pfam: PF00153

2.A.29.5.6  Solute carrier family 25, member 38, SLC25A38; probably involved in heme biosynthesis by importing glycine and/or 5-aminolevulinate into mitochondria (Gutiérrez-Aguilar and Baines 2013). SLC25A38 congenital sideroblastic anemia has been characterized with respect to their phenotypes and genotypes based on 31 individuals from 24 families (Heeney et al. 2021).
Example: SLC25A38 of Homo sapiens [Animals]
Substrates: 5-aminolevulinic acid, glycine
Protein: SLC25A38 (Q96DW6) - Mitochondrial glycine transporter - Homo sapiens (Human) - 6 TMS - Mitochondrion inner membrane / Multi-pass membrane protein
PMIDs: 14702039, 15489334, 16949250, 19412178
Pfam: PF00153

2.A.29.5.7  Mitoferrin-1 (Mitochondrial iron transporter 1) (Mitochondrial solute carrier protein) (Solute carrier family 25 member 37)
Example: SLC25A37 of Homo sapiens [Animals]
Substrates: iron atom
Protein: SLC25A37 (Q9NYZ2) - Mitoferrin-1 - Homo sapiens (Human) - 1 TMS - Mitochondrion inner membrane / Multi-pass membrane protein
PMIDs: 11845285, 10931946, 15489334, 17974005, 18187866
Pfam: PF00153

2.A.29.5.8  Mitoferrin-2 (Mitochondrial RNA-splicing protein 3/4 homologue) (MRS3/4) (hMRS3/4) (Mitochondrial iron transporter 2) (Solute carrier family 25 member 28)
Example: SLC25A28 of Homo sapiens [Animals]
Substrates: iron atom
Protein: SLC25A28 (Q96A46) - Mitoferrin-2 - Homo sapiens (Human) - 1 TMS - Mitochondrion inner membrane / Multi-pass membrane protein
PMIDs: 11297739, 17974005, 15164054, 15489334
Pfam: PF00153